A drug group

[Class]
* Neuropsychiatric agent
* DG01478  Dopamine antagonist
* DG01474  Dopamine D2-receptor antagonist
* Metabolizing enzyme substrate
* DG01644  CYP2D6 substrate
* DG01633  CYP3A/CYP3A4 substrate
* DG02913  CYP3A4 substrate

The drug group described above: Cariprazine
KEGG drug group DG01305

[Members]
* D09997  Cariprazine (USAN/INN)
* D09876  Cariprazine hydrochloride (JAN/USAN)  <US>

[Comment]
* ATC code: N05AX15
